FLT3LG: pathway-derived functional interactions
Reactome functional interaction network. Organism: Homo sapiens.

FLT3LG acts on [catalysis, shared input] RPS27A, UBA52, UBB, UBC.
FLT3LG acts on [catalysis] CDKN1B, HRAS, KRAS, NRAS.
FLT3LG acts on and is acted on by [activation, catalysis, same complex, shared input] CBL.
FLT3LG acts on and is acted on by [catalysis, same complex, shared input] FLT3.
FLT3LG is acted on by [activation] IL1RAP, IL1RL1, IL33, IRAK1, IRAK4, MYD88, TRAF6.
FLT3LG is acted on by [catalysis] PTPRJ.
FLT3LG is functionally linked, without direction, to [same complex, same reaction, shared input] SH2B3, SLA, SLA2.
FLT3LG is functionally linked, without direction, to [same complex, shared input] ABL2, CSK, FYN, GAB2, GRAP2, GRB10, GRB2, HCK, LCK, PIK3CA, PIK3R1, PTPN11, SOCS2, SOCS6, SOS1, SYK.